Ganc (MGI:MGI:1923301)
Organism: Mus musculus
Type: Gene Ontology causal activity model

Annotated activities:
- Ganc has alpha-1,4-glucosidase activity [direct assay: PMID 1914521]
- Ganc acts causally upstream of or within glucose metabolic process [curator inference: PMID 1914521]
Other statements:
- Ganc has no recorded location [no data found: GO_REF:0000015]